# avermectin polyketide synthase AveA1
KEGG ortholog K14371
Symbol: aveA1

Reactions catalysed:
  2-Methylbutanoyl-CoA + 5 Methylmalonyl-CoA + 7 Malonyl-CoA + 9 NADPH + 9 H+ <=> 6,8a-Seco-6,8a-deoxy-5-oxoavermectin ''2a'' aglycone + 12 CO2 + 13 CoA + 5 H2O + 9 NADP+ (R06480)
  2-Methylbutanoyl-CoA + 5 Methylmalonyl-CoA + 7 Malonyl-CoA + 9 NADPH + 9 H+ <=> 6,8a-Seco-6,8a-deoxy-5-oxoavermectin ''1a'' aglycone + 12 CO2 + 13 CoA + 6 H2O + 9 NADP+ (R06481)
  2-Methylpropanoyl-CoA + 5 Methylmalonyl-CoA + 7 Malonyl-CoA + 9 NADPH + 9 H+ <=> 6,8a-Seco-6,8a-deoxy-5-oxoavermectin ''2b'' aglycone + 12 CO2 + 13 CoA + 5 H2O + 9 NADP+ (R06482)
  2-Methylpropanoyl-CoA + 5 Methylmalonyl-CoA + 7 Malonyl-CoA + 9 NADPH + 9 H+ <=> 6,8a-Seco-6,8a-deoxy-5-oxoavermectin ''1b'' aglycone + 12 CO2 + 13 CoA + 6 H2O + 9 NADP+ (R06483)

Pathways:
  Biosynthesis of 12-, 14- and 16-membered macrolides (map00522)
  Type I polyketide structures (map01052)
  Metabolic pathways (map01100)
  Biosynthesis of secondary metabolites (map01110)

Modules:
  Avermectin biosynthesis, 2-methylbutanoyl-CoA/isobutyryl-CoA => 6,8a-Seco-6,8a-deoxy-5-oxoavermectin 1a/1b aglycone => avermectin A1a/B1a/A1b/B1b (M00777)

Functional classification:
  KEGG Orthology (KO) > Brite Hierarchies > Protein families: metabolism > Polyketide biosynthesis proteins
  Polyketide biosynthesis proteins > Polyketide synthase (PKS) > Modular type I PKS > cis-AT PKS > Avermectin PKS

References:
  Ikeda H et al. Organization of biosynthetic gene cluster for avermectin in Streptomyces avermitilis: analysis of enzymatic domains in four polyketide synthases. J Ind Microbiol Biotechnol 27:170-6 (2001) doi:10.1038/sj.jim.7000092
  Ikeda H et al. Organization of the biosynthetic gene cluster for the polyketide anthelmintic macrolide avermectin in Streptomyces avermitilis. Proc Natl Acad Sci U S A 96:9509-14 (1999) doi:10.1073/pnas.96.17.9509
